MNXR177725: RXN0-6372.c

Reaction: beta-D-glucose = D-glucono-1,5-lactone + 2 e(-)
Not balanced or not checked.
Compounds:
- beta-D-glucose (MNXM1364060; chebi:15903), C6H12O6, charge 0, SMILES OC[C@H]1O[C@@H](O)[C@H](O)[C@@H](O)[C@@H]1O
- D-glucono-1,5-lactone (MNXM1369177; chebi:16217), C6H10O6, charge 0, SMILES O=C1O[C@H](CO)[C@@H](O)[C@H](O)[C@H]1O
- e(-) (MNXM861; chebi:10545)

The same reaction in each source database:
- ModelSEED rxn26392 (RXN0-6372.c): 2 H+ + Gluconolactone + 2 e- = beta-D-Glucose
